# TRPV5
Organism: Homo sapiens
Protein name: Transient receptor potential cation channel subfamily V member 5

Ligands in cell-cell communication lists:
- KL (Klotho): listed by NicheNet v2
- S100A10 (Protein S100-A10): listed by NicheNet v2
- TGM2 (Protein-glutamine gamma-glutamyltransferase 2): listed by NicheNet v2